GINsim logical model, repository sybila/biodivine-boolean-models: Wg_Pathway_11Jun2013

Publication: PMID 7813765, PMID 12881613, PMID 22855721, PMID 22535229, PMID 22371299

In the absence of WG, the protein complex composed by Axin, Shaggy (SGG or ZW3) and APC 
sequesters and ubiquitinilates Armadillo, leading to a Slmb-dependant degradation by the 
proteasome. 
In the absence of ARM, PAN binds to GRO to repress WG targets. 
Binding of Wingless to Arrow (ARR) or Frizzled (FZ) triggers a set of reactions, starting with 
the activation of Dishevelled, which in turn inhibits the AXN-SGG-APC complex. 
This leads (with the help of HIPK) to the accumulation and the stabilisation of ARM. 
Next, ARM translocates into the nucleus and binds Pangolin (PAN). Then, the ARM/PAN 
complex with the help of other cofactors (LGS, Nej, Pygo and Hyx) activates the transcription of WG targets. 
During some patterning processes as in wing disc, Nemo can inhibit PAN and thereby controls 
the level of WG signalling. 
To study dynamically the WG signalling pathway, we define two initial states corresponding to 
the binding of WG ligand and to the absence of binding condition. From these two initial states,
we compute the resulting stable states recapitulating  the activation or the non activation of the pathway, respectively.


Species
- Frizzled: symbol Fz; levels 0-1. WG can associate with members of the Frizzled family of seven transmembrane-domain receptors.  Frizzled proteins are receptors for WG and functions upstream of Dishevelled, recruiting this cytoplasmic protein  to the cell membrane (Bhanot et al., 1996).
- Axin: levels 0-1. Axin knockout produces phenotypes that are similar to over-expression of the Drosophila WG. Over-expression of Axin produces phenotypes similar to loss of WG.  Together, Axin, APC and Zeste-white 3 form a protein  complex, which signals ARM for destruction by the proteasome.  Axin is proposed to function as a scaffold that brings Zeste-White 3 and Armadillo together. This facilitates the phosphorylation of Armadillo, which is subsequently ubiquitinilated and degraded. In the presence of WG ligand, DSH inhibits the phosphorylation of ARM by the complex APC/SGG/Axin, thereby stabilizing it. (Ike
- Nemo: levels 0-1; fixed. Nemo inhibits the activity of WG in the wing disc patterning  (Zeng et al., 2004).
- Homeodomain-interacting protein kinase: symbol Hipk; levels 0-1; fixed. Loss and gain of functions of hipk demonstrates that HIPK plays a positive role in transmission of the WG signal.  HIPK can promote ARM stabilization in regions of the wing disc receiving lower levels of WG signalling. Stabilized  ARM can induce gene expression of WG targets. HIPK can form a complex with ARM and PAN.  HIPK phosphorylates ARM.  (Ishitani et al., 1999, Xu et al., 2007).
- boca: symbol Boca; levels 0-1; fixed. WG requires two transmembrane receptors, Arrow, a member of the LDLR family, and either Frizzled or Fz2 (Bhat, 1998; Bhanot et al., 1999; Chen and Struhl, 1999; Wehrli et al., 2000).  Experimental localization of Boca and epistasis experiments suggest a potential role for Boca in the processing and/or transport of one of these receptors. (Axelrod et al., 1998).
- Grochou: symbol Gro; levels 0-1; fixed. PAN protein interacts with co-repressors such as Groucho to keep WG target genes silent in the absence of an active signal (Jessen et al., 2008).
- Wf: levels 0-1; fixed. Wingful or Notum is a secreted extracellular antagonist that regulates patterning processes depending on long-range WG signaling. Loss of WF function causes a gain of WG activity. A gain of function causes a loss of WG signaling. WF presumably inhibits the activity of a co-receptor component, such as Dally or Dally-like (DLP) proteoglycans that appear to participate in WG reception (Lin and Perrimon 1999; Tsuda et al., 1999; Baeg et al., 2001). WF may inhibit such receptor components via its presumptive esterase activity, by modifying Dally  glycosaminoglycan chains. (Gerlitz et al., 2002).
- Legless: symbol Lgs; levels 0-1; fixed. The adaptor protein Legless (LGS) links ARM N-terminal homology domain (NHD) and PYGO, is essential for WG-  regulated transcriptional activation (Hoffmans et al. 2007, Carrera et al., 2008, Jessen et al., 2008).
- Proteasome: levels 0-1; fixed. Proteasome complex (26 S in mammalian).
- dally-like: symbol Dlp; levels 0-1. The heparan sulfate proteoglycan Dally and DLP are the substrates for TTV and are involved in WG movement  signalling. In the wing imaginal discs, WG acts as a morphogen because it is organized in an extracellular protein gradient and activates the expression of target genes in a dose-dependent manner (Zecca et al., 1996; Neumann and Cohen, 1997). WG binds tightly to glycosaminoglycans and appears to interact with DLP, raising the possibility that DLP is also involved in shaping the gradient of extracellular WG. Experimental observations shows a high level of WG accumulation in wing discs over
- External Wg: symbol Wg; levels 0-1; fixed. WG level is provided as an initial self-sustained condition, which represents the presence of external WG signal.  WG expression is limited to the anterior domain (Azpiazu et al. 1996).  Ectopic WG causes only a small reduction in bap expression.  Ectopic WG in HH mutant results in almost no bap expression.  Ventral FB needs WG for its specification and loss of WG leads to the expansion of dorsolateral FB, with an ectopic srp expression (Riechmann et al. 1998).  WG is needed for the induction of heart and dorsal muscle progenitors (Wu et al., 1995; Azpiazu et al., 1996;  Carmena et al., 1998).
- Pangolin/DTcf: symbol Pan; levels 0-1. PAN is the WG effector.  It is expressed in heart at stages 10-11.  PAN activates eve (Knirr et al., 2001). WG activates slpvia PAN, thereby contributing to the  specification of FB (Reichmann, 1998) and VM (Azpiazu et al., 1996).  The effect of WG on VM specification takes place after stage 10. (Azpiazu et al., 1996; Riechmann et al; 1998; Knirr et al., 2001; Hosono et al., 2003; Xu et al., 2007).
- Dishevelled: symbol Dsh; levels 0-1. The binding of WG to its receptors induces the phosphorylation of the cytoplasmic protein Dishevelled  (DSH). DSH, an essential protein for WG signalling, inhibits constitutive repressors of WG signalling.  Phosphorylated DSH inhibits a multiprotein complex that includes Axin, Zeste-White-3, and Adenomatous Polyposis Coli (APC).  In the presence of WG ligand, DSH inhibits the phosphorylation of Armadillo, thereby stabilizing it.  Accumulation of Armadillo mediates the induction of WG target genes.  (Klingensmith et al., 1994, Yanagawa et al., 1995, Seto et al., 2004).
- Tout velu: symbol Ttv; levels 0-1; fixed. The production of heparan sulfate proteoglycans (HSPG) involved in WG movement, such as Dally and Dally-like  (DLP), requires Tout-velu (TTV), a heparan sulphate copolymerase. In the absence of TTV activity, WG is seen only in  expressing cells, indicating that WG does not move beyond its production site.  HSPGs are needed for WG to reach distant target cells, while TTV is required for the proper diffusion of the cholesterol- modified, membrane-associated HH-Np (Bornemann et al., 2004; Han et al., 2004; Lin et Perrimon, 2000).
- Nejire: symbol Nej; levels 0-1; fixed. Nejire (NEJ)  prevents ARM/PAN complex formation, thereby inhibiting transcription (Waltzer and Bienz, 1998).
- Hyrax: symbol Hyx; levels 0-1; fixed. The N-terminal region of Hyrax (HYX) directly interacts with the C-terminal region of ARM. HYX plays a key role in mediating the transcriptional output of ARM in response to WG pathway activation. Moreover, the transactivation potential of HYX depends on the recruitment of Pygopus to ARM (Mosimann et al., 2006).
- Targets genes: symbol Targets; levels 0-1. Targets or WG pathway in the mesoderm include:  - srp in fat body domain,  - tin, slp, doc in the heart domain.
- Adenomatous Polyposis Coli: symbol APC; levels 0-1. APC is a component of the WG pathway functioning as a negative regulator in signal transduction.  The cytoplasmic localization of ARM is regulated by phosphorylation.  SGG, a serine threonine kinase, lies upstream of ARM, and positively regulates the phosphorylation of ARM, while APC is a member of this complex.  This complex leads to the degradation of ARM in the absence of WG signalling (Seto et al., 2004).
- Pygopus: symbol Pygo; levels 0-1; fixed. Pygopus (PYGO) is essential for the transcriptional activity of ARM during Drosophila development.  PYGO is recruited to Drosophila PAN target genes via the LGS-ARM adaptor chain.  Drosophila Hyrax is required for nuclear transduction of WG signal and binds directly to the C-terminal region of ARM.  Moreover, the transactivation potential of Hyrax depends on the recruitment of Pygopus to ARM.  (Carrera et al., 2008, Kessler et al., 2009).
- CK1alpha: levels 0-1. RNAi knockdown of CKI alpha inhibits ARM phosphorylation and degradation, and induces PAN-mediated  luciferase expression (Matsubayashi et al., 2004; Yanagawa et al., 2002).  CKI alpha RNAi in Drosophila embryos results in a naked cuticle‚ while CKI alpha ectopic expression phenotype is  consistent with ectopic WG signalling  (Yanagawa et al., 2002). CKI alpha may positively regulate WG signalling by  phosphorylating DSH (Matsubayashi et al., 2004; McKay et al., 2001). Alternatively, CKI alpha could exert a positive influence on WG pathway by phosphorylating ARR.
- Arrow: symbol Arr; levels 0-1. Arrow encodes an LDL-receptor related protein essential for Wingless signalling.  FZ and Arrow have similar roles in the reception of WG signal and they act together as in a receptor complex.  Secreted Wingless initiates signaling through the Frizzled family of receptors and Arrow.  This leads to the phosphorylation of Dishevelled.  (Wehrli et al., 2000; Tamai et al., 2000, Seto et al., 2004)
- Armadillo: symbol Arm; levels 0-1. ARM mediates the induction of WG target genes. Upon WG signaling, ARM is stabilized and accumulates in the  cytoplasm, serving as a measure of WG activity (Seto et al., 2004).
- Supernumerary limbs: symbol Slmb; levels 0-1; fixed. The protein Supernumerary limbs (SLMB) is a subunit of a multi-protein complex that targets proteins for degradation by the ubiquitin-proteasome pathway (Ko et al., 2002, Smelkinson et al., 2006, 2007).
- Zeste white 3: symbol Sgg; levels 0-1. Shaggy phosphorylates ARM in the absence of WG signalling (Aberle et al., 1997, Sakanaka et al., 1998, Seto et  al., 2004).
- naked cuticle: symbol Nkd; levels 0-1; fixed. NKD regulates embryonic WG activity by acting as an inducible antagonist of the WG transduction component DSH  (Rousset et al., 2001). Unexpectedly, NKD plays no discernible role at later stages of development, such as during the patterning of imaginal discs (Zeng et al., 2000). NKD is also used during embryonic patterning as the  intracellular feedback antagonist, where WG functions at short range.
- division abnormally delayed: symbol Dally; levels 0-1. In Drosophila, there are two heparan sulfate proteoglycan (HSPG), division abnormally delayed DALLY and DLP.  DALLY and DLP are the substrates for TTV and are involved in WG signalling. In the wing imaginal discs, WG acts as a morphogen. It is organized in an extracellular protein gradient and activates the expression of target genes in a dose-dependent manner (Zecca et al., 1996; Neumann and Cohen, 1997). WG binds tightly to glycosaminoglycans (Riechmann et al., 1996).

Logical rules
- Frizzled: level 1 if Wg:1 and Boca; otherwise 0
   inputs: boca (activates), External Wg (activates)
   PMID 8717036
- Axin: level 1 if not Dsh:1; otherwise 0
   inputs: Dishevelled (inhibits)
   PMID 9482734, PMID 14729180
- Nemo: level 1 if Pan:1; otherwise 0
   inputs: Pangolin/DTcf (activates)
   PMID 15169756
- dally-like: level 1 if Ttv and not Wf; otherwise 0
   inputs: Wf (inhibits), Tout velu (activates)
   PMID 2699855, PMID 8945511, PMID 9043068, PMID 8909553
- External Wg: otherwise 0
   inputs: dally-like (activates), division abnormally delayed (activates)
   PMID 7781903, PMID 8985186, PMID 9435291, PMID 9869644, PMID 10508697, PMID 10355030
- Pangolin/DTcf: level 1 if Arm:1 and not Nemo:1; otherwise 0
   inputs: Nemo (inhibits), Armadillo (activates)
   PMID 8985186, PMID 11783990, PMID 12490551, PMID 17881495
- Dishevelled: level 1 if (Arr:1 or Fz:1) and not Nkd; otherwise 0
   inputs: Frizzled (activates), Arrow (activates), naked cuticle (inhibits)
   PMID 7744250, PMID 7813765, PMID 14729180
- Targets genes: level 1 if Pygo:1 and Lgs:1 and Nej:1 and Pan:1 and Hyx:1 and not Gro; level 0 if Pan and Gro; otherwise 0
   inputs: Grochou (inhibits), Legless (activates), Pangolin/DTcf (regulates), Nejire (activates), Hyrax (activates), Pygopus (activates)
   PMID 8985186, PMID 12858517, PMID 16221729
- Adenomatous Polyposis Coli: level 1 if not Dsh:1; otherwise 0
   inputs: Dishevelled (inhibits)
   PMID 14729180
- Arrow: level 1 if Wg:1; otherwise 0
   inputs: External Wg (activates)
   PMID 11029007, PMID 14729180
- Armadillo: level 1 if not Sgg:1 and not APC:1 and not Axin:1 and not (Proteasome and Slmb) and Hipk and CK1alpha; otherwise 0
   inputs: Axin (inhibits), Homeodomain-interacting protein kinase (activates), Proteasome (inhibits), Adenomatous Polyposis Coli (inhibits), CK1alpha (activates), Supernumerary limbs (inhibits), Zeste white 3 (inhibits)
   PMID 14729180, PMID 17881495
- Zeste white 3: level 1 if not Dsh:1; otherwise 0
   inputs: Dishevelled (inhibits)
   PMID 9233789, PMID 9501208, PMID 14729180, PMID 17881495
- division abnormally delayed: level 1 if Ttv and not Wf; otherwise 0
   inputs: Wf (inhibits), Tout velu (activates)
   PMID 2699855, PMID 8945511, PMID 9043068, PMID 8909553